Organism: Homo sapiens
Assembly: Heteropentamer

Components:
1. GABRA1 (Gamma-aminobutyric acid receptor subunit alpha-1, UniProt P14867), 1 copy
2. GABRG2 (Gamma-aminobutyric acid receptor subunit gamma-2, UniProt P18507), 1 copy
3. GABRB3 (Gamma-aminobutyric acid receptor subunit beta-3, UniProt P28472), 2 copies
4. GABRA2 (Gamma-aminobutyric acid receptor subunit alpha-2, UniProt P47869), 1 copy

Ligands: Gamma-aminobutyric acid (CHEBI:16865)
PDB structures: 9CX7
Evidence: physical interaction evidence used in manual assertion (ECO:0000353); emdb:EMD-45980
References: PMID 37607940, PMID 32879488, PMID 35933426, PMID 34417930, PMID 37892178, PMID 39843743

Complex: GABA-A receptor, alpha1-alpha2-beta3-gamma2
Complex Portal accession: CPX-26408
Also called: Gamma-aminobutyric acid (GABA-A) receptor; GABA-A receptor alpha1-alpha2-beta3-gamma2; GABA-A (a1-a2-b3-g2) receptor; GABRA1-GABRA2-GABRB3-GABRG2 receptor

Ligand-gated chloride channel which acts as the main driver of fast inhibitory neurotransmission in the nervous system. GABA (CHEBI:16865), the major inhibitory neurotransmitter in the vertebrate brain, mediates neuronal inhibition by binding to the GABA/benzodiazepine receptor and opening a chloride ion-selective pore. GABA-A receptors assemble in specific combinations of receptor subunits from a pool of nineteen in a cell-type specific manner, giving rise to receptors with distinct distributions and functions in both physiological and disease states. Their many allosteric sites, which bind compounds with anticonvulsant, anti-anxiety, analgesic, sedative and anaesthetic properties make GABA-A receptors attractive drug targets. GABA-A receptors are also found in liver, smooth airways muscle and immune cells.

Properties: Most GABA-A receptors contain one type of alpha and beta subunit, and a single gamma polypeptide in a ratio of 2:2:1. This GABA-A receptor assembly contains 1 x a1, 1 x a2, 2 x b3 and 1 x g2 subunits ordered in a b3-a1-g2-b3-a2 (shown here) arrangement counterclockwise around a central chloride ion channel gated by GABA and modulated by a variety of different drugs. Neurotransmitter binding site is typically at the extracellular interface between two neighboring subunits, where the principal face (+) is made up of three loops (A, B, and C), and the complementary face (-) of three beta-strands and one loop (D, E, F, or G). Binding sites for GABA and benzodiazepine are thought to be at the b2+/a1- and a1+/g2- at the principal and complementary interfaces, respectively. Receptor components comprise an extracellular domain (ECD) rich in beta-sheets, a transmembrane domain (TMD) consisting of four alpha helices, and two intracellular, unstructured loops; a short M1-2 and a longer M3-4 loop, connecting the alpha-helices. The ECDs harbor the sites for the natural agonist GABA and drugs, such as benzodiazepines, while the TMD hosts the binding site for allosteric modulators such as endogenous neurosteroids. The gamma2 subunit carries the benzodiazepine binding site.

Gene Ontology: GABA-A receptor complex (GO:1902711); GABA-A receptor activity (GO:0004890); chloride channel activity (GO:0005254); benzodiazepine receptor activity (GO:0008503); synaptic transmission, GABAergic (GO:0051932)